# The Outer Membrane Porin OpcA (OpcA) Family (TC 1.B.65)

Transporter Classification Database family. Class 1: Channels/Pores; subclass 1.B: β-Barrel Porins.

OpcA is an integral outer membrane protein from Neisseria meningitidis, the causative agent of meningococcal meningitis and septicemia. It mediates the adhesion of N. meningitidis to epithelial and endothelial cells by binding to vitronectin and proteoglycan cell-surface receptors. Prince et al. (2002) reported determination of the crystal structure of OpcA to 2.0 A resolution (PDB# 2VDF). OpcA adopts a 10-stranded beta-barrel structure with extensive loop regions that protrude above the predicted surface of the membrane. The second external loop adopts an unusual conformation, traversing the axis of the beta-barrel and apparently blocking formation of a pore through the membrane. Loops 2, 3, 4 and 5 associate to form one side of a crevice in the external surface of the structure, the other side being formed by loop 1. The crevice is lined by positively charged residues and would form an ideal binding site for proteoglycan polysaccharide. The structure, therefore, suggests a model for how adhesion of this pathogen to proteoglycan is mediated. All five extracellular loops of OpcA have stable secondary structures (Luan et al. 2007). The loops form a funnel that leads to the base of the beta-barrel. Tyr-169 on its exposed surface has been implicated in proteoglycan binding. Mobility of extracellular loops may play an important role in the function of outer membrane proteins from Gram-negative bacteria. Molecular dynamics simulations of OpcA from Neisseria meningitidis, embedded in a lipid bilayer, have been used to explore the relationship between the crystal structure and dynamic function of this protein (Bond et al. 2007). The results suggested that the crystal environment may constrain the membrane protein structure in a nonphysiological state. The presence of lipids and physiological salt concentrations result in changes in the conformation of the extracellular loops of OpcA, leading to opening of a pore, and to modulation of the molecular surface implicated in recognition of proteoglycan. These changes may be related to the role of OpcA in pathogenesis via modulation of the conformation of a possible sialic acid binding site. OpcA ls a lectin capable of binding sugars ().